pathway: Pentose phosphate pathway

ModelSEED model template for fungi. Each reaction is followed by the functional roles that bring it into a model.

ATP + D-Ribose <=> ADP + H+ + ribose-5-phosphate (rxn00772; conditional)
  requires: Ribokinase (EC 2.7.1.15)
NAD + beta-D-Glucose <=> NADH + H+ + Gluconolactone (rxn01108; conditional)
  requires: Glucose 1-dehydrogenase (EC 1.1.1.47) OR glucose 1-dehydrogenase (EC 1.1.1.47)
H2O + Gluconolactone => H+ + GLCN (rxn01107; conditional)
  requires: Gluconolactonase (EC 3.1.1.17)
GLCN => H2O + 2-keto-3-deoxygluconate (rxn01121; conditional)
  requires: Gluconate dehydratase (EC 4.2.1.39)
ATP + 2-keto-3-deoxygluconate => ADP + H+ + 2-Keto-3-deoxy-6-phosphogluconate (rxn01123; conditional)
  requires: 2-dehydro-3-deoxygluconate kinase (EC 2.7.1.45)
2-Keto-3-deoxy-6-phosphogluconate => Pyruvate + Glyceraldehyde3-phosphate (rxn03884; conditional)
  requires: 2-dehydro-3-deoxyphosphogluconate aldolase (EC 4.1.2.14) AND 4-Hydroxy-2-oxoglutarate aldolase (EC 4.1.3.16)
Glyceraldehyde3-phosphate + Sedoheptulose7-phosphate <=> D-fructose-6-phosphate + D-Erythrose4-phosphate (rxn01333; conditional)
  requires: Transaldolase (EC 2.2.1.2)
NADP + beta-D-Glucose <=> NADPH + H+ + Gluconolactone (rxn01109; conditional)
  requires: Glucose 1-dehydrogenase (EC 1.1.1.47) OR glucose 1-dehydrogenase (EC 1.1.1.47)
NADP + D-Glucose <=> NADPH + H+ + Gluconolactone (rxn04945; conditional)
  requires: glucose 1-dehydrogenase (NADP+) (EC 1.1.1.119)
O2 + beta-D-Glucose <=> H2O2 + Gluconolactone (rxn01110; conditional)
  requires: glucose oxidase (EC 1.1.3.4) OR hexose oxidase (EC 1.1.3.5)
Glucosaminate <=> NH3 + 2-keto-3-deoxygluconate (rxn01126; conditional)
NADP + beta-D-Glucose 6-phosphate => NADPH + H+ + 6-phospho-D-glucono-1-5-lactone (rxn01975; conditional)
  requires: Glucose-6-phosphate 1-dehydrogenase (EC 1.1.1.49) OR glucose-6-phosphate dehydrogenase (EC 1.1.1.49)
H2O + 6-phospho-D-glucono-1-5-lactone => H+ + 6-Phospho-D-gluconate (rxn01476; conditional)
  requires: 6-phosphogluconolactonase (EC 3.1.1.31), eukaryotic type OR 6-phosphogluconolactonase (EC 3.1.1.31)
NADP + 6-Phospho-D-gluconate => NADPH + CO2 + D-Ribulose5-phosphate (rxn01115; conditional)
  requires: 6-phosphogluconate dehydrogenase, decarboxylating (EC 1.1.1.44) OR phosphogluconate dehydrogenase (decarboxylating) (EC 1.1.1.44)
deoxyribose-1-phosphate <=> deoxyribose-5-phosphate (rxn01986; conditional)
  requires: Phosphopentomutase (EC 5.4.2.7)
deoxyribose-5-phosphate <=> Acetaldehyde + Glyceraldehyde3-phosphate (rxn00784; conditional)
  requires: Deoxyribose-phosphate aldolase (EC 4.1.2.4)
ATP + Ribose 1,5-bisphosphate <=> ADP + PRPP (rxn04651; conditional)
D-Glucose + Q <=> Gluconolactone + QH2 (rxn07122; conditional)
  requires: quinoprotein glucose dehydrogenase (EC 1.1.5.2)
ATP + GLCN => ADP + H+ + 6-Phospho-D-gluconate (rxn01275; conditional)
  requires: Gluconokinase (EC 2.7.1.12) OR gluconokinase (EC 2.7.1.12)
NAD + 6-Phospho-D-gluconate <=> NADH + H+ + 6-Phospho-2-dehydro-D-gluconate (rxn01474; conditional)
  requires: phosphogluconate 2-dehydrogenase (EC 1.1.1.43)
NADP + 6-Phospho-D-gluconate <=> NADPH + H+ + 6-Phospho-2-dehydro-D-gluconate (rxn01475; conditional)
  requires: phosphogluconate 2-dehydrogenase (EC 1.1.1.43)
ATP + 2-Dehydro-D-gluconate <=> ADP + H+ + 6-Phospho-2-dehydro-D-gluconate (rxn01921; conditional)
  requires: dehydrogluconokinase (EC 2.7.1.13)
NADP + GLCN <=> NADPH + H+ + 2-Dehydro-D-gluconate (rxn01277; conditional)
  requires: gluconate 2-dehydrogenase (EC 1.1.1.215)
FAD + GLCN <=> 2-Dehydro-D-gluconate + FADH2 (rxn01279; conditional)
  requires: Gluconate 2-dehydrogenase (EC 1.1.99.3), membrane-bound, flavoprotein OR Gluconate 2-dehydrogenase (EC 1.1.99.3), membrane-bound, gamma subunit OR Gluconate 2-dehydrogenase (EC 1.1.99.3), membrane-bound, cytochrome c OR gluconate 2-dehydrogenase (acceptor) (EC 1.1.99.3)
6-Phospho-D-gluconate => H2O + 2-Keto-3-deoxy-6-phosphogluconate (rxn01477; conditional)
  requires: Phosphogluconate dehydratase (EC 4.2.1.12)
ADP + H+ + deoxyribose-5-phosphate <=> ATP + Thyminose (rxn01987; conditional)
  requires: Ribokinase (EC 2.7.1.15)